Reaction catalysed:
- beta-alanyl-CoA = acryloyl-CoA + NH4(+)
Rhea reactions: beta-alanyl-CoA = acryloyl-CoA + NH4(+) (RHEA:12416)

This is EC 4.3.1.6, beta-alanyl-CoA ammonia-lyase.
Class: Lyases (EC 4.-.-.-) > Carbon-nitrogen lyases (EC 4.3.-.-) > Ammonia-lyases (EC 4.3.1.-)
